Relations of Homo sapiens CA5A in Comparative Toxicogenomics Database, through Pathway Commons

CA5A is affected by N-nitrosodiethylamine [PMID 19638242, 21527772]; Rosiglitazone [PMID 25572481]; Zinc deficiency [PMID 18356318]; acetazolamide; aflatoxin B1 [PMID 20106945, 21641981, 27153756, 30157460]; all-trans-retinoic acid [PMID 33167477]; benzo[a]pyrene [PMID 26238291, 27901495]; benzo[e]pyrene [PMID 30157460]; bromate salt [PMID 15664814]; butanal [PMID 26079696]; carbonates [PMID 15664814]; chloric acid [PMID 15664814]; copper(II) sulfate [PMID 19549813]; cyclosporin A [PMID 25562108]; methapyrilene [PMID 30157460]; molybdate [PMID 15664814]; nitric acid [PMID 15664814]; oryzalin; paracetamol [PMID 25704631, 26690555]; perchlorate [PMID 15664814]; pesticide [PMID 30248838]; propofol [PMID 35238236]; sodium arsenite [PMID 29301061]; sodium silicate [PMID 15664814]; sulfamic acid [PMID 15664814].
CA5A is affected by tungstate [PMID 15664814]; valproic acid [PMID 29154799].